MNXR188435: Methylmalonyl-CoA mutase

Reaction: succinyl-CoA (MNXM1104774) = (R)-methylmalonyl-CoA (MNXM738783)
Mass and charge balanced.
EC numbers: 5.4.99.2 (methylmalonyl-CoA mutase)

The same reaction in each source database:
- BiGG MMM2 (Methylmalonyl-CoA mutase): (R)-Methylmalonyl-CoA = Succinyl-CoA
- BiGG MMMm (Methylmalonyl-CoA mutase): Succinyl-CoA = (R)-Methylmalonyl-CoA
- KEGG R00833 ((R)-methylmalonyl-CoA CoA-carbonylmutase): (R)-Methylmalonyl-CoA <=> Succinyl-CoA
- MetaCyc METHYLMALONYL-COA-MUT-RXN: (R)-methylmalonyl-CoA <=> succinyl-CoA
- Rhea 22888: (R)-methylmalonyl-CoA = succinyl-CoA
- SABIO-RK 1174: (R)-2-Methyl-3-oxopropanoyl-CoA = Succinyl-CoA
- ModelSEED rxn00602 ((R)-Methylmalonyl-CoA CoA-carbonylmutase; (R)-2-methyl-3-oxopropanoyl-CoA CoA-carbonylmutase [incorrect]; (R)-methylmalonyl-CoA CoA-carbonylmutase; (S)-methylmalonyl-CoA mutase; Methylmalonyl-CoA mutase; R00833; methylmalonyl coenzyme A carbonylmutase; methylmalonyl coenzyme A mutase; methylmalonyl-CoA CoA-carbonyl mutase; methylmalonyl-CoA mutase): L-methylmalonyl-CoA = Succinyl-CoA
- ModelSEED rxn20202 ((R)-methylmalonyl-CoA CoA-carbonylmutase; (R)-2-methyl-3-oxopropanoyl-CoA CoA-carbonylmutase [incorrect]; (R)-Methylmalonyl-CoA CoA-carbonylmutase; (S)-methylmalonyl-CoA mutase; METHYLMALONYL-COA-MUT-RXN.m; Methylmalonyl-CoA mutase; methylmalonyl coenzyme A carbonylmutase; methylmalonyl coenzyme A mutase; methylmalonyl-CoA CoA-carbonyl mutase; methylmalonyl-CoA mutase): L-methylmalonyl-CoA = Succinyl-CoA
- VMH MMM2r: Succinyl-CoA => (R)-methylmalonyl-CoA(5-)
- VMH MMMm: (R)-methylmalonyl-CoA(5-) => Succinyl-CoA
